Reaction: (2R,3E)-phycocyanobilin (MNXM1100591) + an apo-[C-phycocyanin beta-subunit] (MNXM148061) = a [C-phycocyanin beta-subunit]-Cys82-phycocyanobilin (MNXM148729)
Mass and charge balanced.

The same reaction in each source database:
- MetaCyc: a [C-phycocyanin beta-subunit]-Cys82-phycocyanobilin <= an apo-[C-phycocyanin beta-subunit] + (2R,3E)-phycocyanobilin

Names: phycobiliprotein cysteine-84 phycobilin lyase
EC numbers: 4.4.1.29 (phycobiliprotein cysteine-84 phycobilin lyase)
Source identifiers: MetaCyc RXN-15991
MetaNetX MNXR119761
